EC 1.1.3.13: alcohol oxidase (BRENDA) (part 1 of 5)
Synonyms: alcohol oxidase 1, alcohol oxidase 2, alcohol oxidase A, alcohol oxidase B, alcohol oxidase I, alcohol: O2 oxidoreductase, alcohol:dioxygen-oxidoreductase, alcohol:O2 oxidoreductase, AlcOx, AOd, AOD1, AOext, AOint, AOX, AOX1, AOX2, AOXI, broad substrate specific alcohol oxidase, EC 1.1.3.31, ethanol oxidase, extracellular alcohol oxidase, FAD-dependent alcohol oxidase, FAO1, GLRG_05590, intracellular alcohol oxidase, long chain fatty alcohol oxidase, methanol oxidase, Mod1p, Mod2p, oxidase, alcohol, P-AOD, peroxisomal alcohol oxidase, primary alcohol oxidase, SCAO, short chain alcohol oxidase, short-chain alcohol oxidase, VAO, veratryl alcohol oxidase
BRENDA pathways: glycine metabolism; methane metabolism
KEGG pathways: Biosynthesis of secondary metabolites; Glyoxylate and dicarboxylate metabolism; Methane metabolism; Microbial metabolism in diverse environments
MetaCyc pathways: methanol oxidation to formaldehyde IV; photorespiration I

Protein in Komagataella pastoris: studied in [Couderc 1980, Bystryck 1991, Malinauskas 2005, Lopez-Gallego 2007, Bucur 2008, Jungo 2007, Pezzotti 2007, Goswami 2013, Liu 2012, Kjellander 2013, Pickl 2015, Das 2014, Chinnadayyala 2015, Zhao 2013, Semenova 2020]; two isoforms, immobilazaztion of both on macroporous cellulose carrier [Dienys 2003]; Mut+ strain expressing a recombinant avidin [Jungo 2006]; genes AOX1 and AOX2 [Ozimek 2005]; AOX1 (F2QY27), AOX2 (F2R038) (AOX1 (F2QY27): fragment; AOX2 (F2R038): fragment) [Ito 2007]; gene AOX1 [Zhang 2009]; AOX1 (P04842) [Koch 2016, Vonck 2016]
Natural substrates and products in Komagataella pastoris: methanol + O2 -> formaldehyde + H2O2 (key enzyme of methanol metabolism) [Couderc 1980]; methanol + O2 -> formaldehyde + H2O2 [Malinauskas 2005, Jungo 2006, Ozimek 2005, Goswami 2013, Kjellander 2013, Pickl 2015]; the enzyme is the key enzyme of methanol metabolism in methylotrophic yeast species, overview [Ozimek 2005]; methanol + O2 -> formaldehyde + H2O2 (alcohol oxidase is a key enzyme involved in the dissimilation of methanol) [Jungo 2007]; AOD isozymes and second AOD genes distribute widely in several methylotrophic yeasts in the natural environment, and second AOD genes may have evolved as methylotrophic genes that can adapt to the environmental conditions of higher methanol concentrations [Ito 2007]; ethanol + O2 -> acetaldehyde + H2O2 [Goswami 2013, Pickl 2015]; 1,2-ethanediol + O2 -> ? [Pickl 2015]; 2-methyl-1-butanol -> 2-methylbutanal + H2O2 [Pickl 2015]; 2-methyl-1-hexanol -> 2-methylhexanal + H2O2 [Pickl 2015]; 2-methyl-1-pentanol -> 2-methylpentanal + H2O2 [Pickl 2015]; 3-buten-1-ol + O2 -> but-3-enal + H2O2 [Pickl 2015]; 4-penten-1-ol + O2 -> pent-4-enal + H2o2 [Pickl 2015]; n-butanol + O2 -> n-butanal + H2O2 [Pickl 2015]; n-pentanol + O2 -> n-pentanal + H2O2 [Pickl 2015]; n-propanol + O2 -> n-propanal + H2O2 [Pickl 2015]
Substrates and products in Komagataella pastoris: ethanol + O2 -> acetaldehyde + H2O2 (82% of the activity with methanol) [Couderc 1980]; isobutanol + O2 -> isobutyraldehyde + H2O2 (1.2% of the activity with methanol) [Couderc 1980]; methanol + O2 -> formaldehyde + H2O2 [Couderc 1980, Bystryck 1991, Dienys 2003, Jungo 2007, Liu 2012, Das 2014, Koch 2016, Vonck 2016]; n-butanol + O2 -> n-butanal + H2O2 (20% of the activity with methanol) [Couderc 1980]; n-propanol + O2 -> n-propanal + H2O2 (43% of the activity with methanol) [Couderc 1980]; formaldehyde + O2 -> formate + H2O2 [Bystryck 1991]; 2-chloroethanol + O2 -> 2-chloroethanal + H2O2 (66% of the activity with methanol) [Dienys 2003]; 2-cyanoethanol + O2 -> 2-cyanoethanal + H2O2 (30% of the activity with methanol) [Dienys 2003]; 2-methoxyethanol + O2 -> 2-methoxyethanal + H2O2 (40% of the activity with methanol) [Dienys 2003]; ethanol + O2 -> acetaldehyde + H2O2 (83% of the activity with methanol) [Dienys 2003]; isobutanol + O2 -> isobutanal + H2O2 (21% of the activity with methanol) [Dienys 2003]; n-butanol + O2 -> butanal + H2O2 (67% of the activity with methanol) [Dienys 2003]; prop-2-en-1-ol + O2 -> acrylaldehyde + H2O2 (81% of the activity with methanol) [Dienys 2003]; propargyl alcohol + O2 -> propargyl aldehyde + H2O2 (90% of the activity with methanol) [Dienys 2003]; ethanol + O2 -> acetaldehyde + H2O2 [Malinauskas 2005, Liu 2012, Kjellander 2013, Chinnadayyala 2015, Zhao 2013]; methanol + O2 -> formaldehyde + H2O2 (best substrate) [Malinauskas 2005]; the enzyme shows a broad substrate range, D-glucose, 2-propanol, and ethylene glycol are poor substrates, no activity with 1,2-butenediol [Malinauskas 2005]; n-propanol + O2 -> propionaldehyde + H2O2 [Malinauskas 2005]; propargyl alcohol + O2 -> propargyl aldehyde + H2O2 [Malinauskas 2005]; 1,2-propanediol + O2 -> ? + H2O2 [Liu 2012]; 1,3-butylene glycol + O2 -> ? + H2O2 [Liu 2012]; 2-propanol + O2 -> 2-oxopropane + H2O2 [Liu 2012, Kjellander 2013]; hexanol + O2 -> hexanal + H2O2 [Liu 2012]; n-butanol + O2 -> butanal + H2O2 [Liu 2012, Kjellander 2013]; ethylene glycol + O2 -> ? + H2O2 [Kjellander 2013]; formaldehyde + O2 -> formic acid + H2O2 [Kjellander 2013]; substrate specificity, overview. No activity with isobutanol, benzyl alcohol, and cyclohexanol [Kjellander 2013]; n-propanol + O2 -> propanal + H2O2 [Kjellander 2013]
Cofactors in Komagataella pastoris: FAD (1 mol FAD per mol of subunit) [Couderc 1980]; FAD [Bystryck 1991, Goswami 2013, Kjellander 2013, Pickl 2015, Koch 2016, Vonck 2016]; FAD (one prosthetic group per subunit, a flavoprotein) [Ozimek 2005]
Activators (+) in Komagataella pastoris: methanol induces the enzyme irrespective of the presence of glycerol [Jungo 2006]; gold nanoparticle (the catalytic efficiency of gold nanoparticle-conjugated enzyme is increased by 18% from the free enzyme) [Chinnadayyala 2015]
Inhibitors (-) in Komagataella pastoris: H2O2 [Couderc 1980, Goswami 2013]; glycerol represses enzyme expression, the enzyme expression is derepressed under glycerol limitations, growth on both methanol and glycerol are not repressed [Jungo 2006]; 1,10 phenanthroline [Goswami 2013]; 4-Hydroxy-2-butynal [Goswami 2013]; 5,5'-dithiobis-(2-nitrobenzoic acid) [Goswami 2013]; acetamide [Goswami 2013]; Ag+ [Goswami 2013]; Cu2+ [Goswami 2013]; Cyclopropanone [Goswami 2013]; diethyldicarbonate [Goswami 2013]; FeSO4 [Goswami 2013]; formaldehyde [Goswami 2013]; hydroquinone [Goswami 2013]; hydroxylamine [Goswami 2013]; iodoacetate [Goswami 2013]; KCN [Goswami 2013]; NaN3 [Goswami 2013]; NiCl2 [Goswami 2013]; p-chloromercuribenzoic acid [Goswami 2013]; phenylhydrazine [Goswami 2013]; Sodium acetate [Goswami 2013]; H2O2 (inhibits at 5 mM, at 7.8 mM the enzyme maintains 50% of its initial activity after 0.5 h of incubation at 4°C) [Liu 2012]
KM in Komagataella pastoris: 0.4 mM for O2 (methanol concentration 1 mM) [Couderc 1980]; 0.7 mM for O2 (methanol concentration 10 mM) [Couderc 1980]; 1 mM for ethanol [Couderc 1980]; 1 mM for O2 (methanol concentration 100 mM) [Couderc 1980]; 1.4 mM for methanol (oxygen concentration 0.19 mM) [Couderc 1980]; 3.1 mM for methanol (oxygen concentration 0.93 mM) [Couderc 1980]; kinetics [Malinauskas 2005, Jungo 2006]; Michaelis-Menten kinetics, overview [Kjellander 2013]; 0.47 mM for methanol (pH 6.5, 22°C, immobilized enzyme) [Kjellander 2013]; 0.75 mM for ethanol (pH 6.5, 22°C, immobilized enzyme) [Kjellander 2013]; 1.23 mM for n-Propanol (pH 6.5, 22°C, immobilized enzyme) [Kjellander 2013]; 1.59 mM for formaldehyde (pH 6.5, 22°C, immobilized enzyme) [Kjellander 2013]; 2.79 mM for n-butanol (pH 6.5, 22°C, immobilized enzyme) [Kjellander 2013]; 8-9 mM for ethylene glycol (pH 6.5, 22°C, immobilized enzyme) [Kjellander 2013]; 261 mM for 2-propanol (pH 6.5, 22°C, immobilized enzyme) [Kjellander 2013]; 0.6 mM for methanol (at pH 7.4 and 30°C) [Koch 2016]
kcat in Komagataella pastoris: 5.72 s-1 for methanol (at pH 7.4 and 30°C) [Koch 2016]
Specific activity in Komagataella pastoris: 11.9 µmol/min/mg [Couderc 1980]; development of Prussian blue-based amperometric sensor measuring H2O2 concentration as a tool for the study of Pichia pastoris alcohol oxidase-catalyzed reactionsPrussian blue-based amperometric sensor as a tool for the study of alcohol oxidase-catalyzed reactions, overview [Malinauskas 2005]; 11.85 µmol/min/mg (purified recombinant intracellular enzyme, pH 80, 25°C) [Liu 2012]; 12.94 µmol/min/mg (purified recombinant extracellular enzyme, pH 80, 25°C) [Liu 2012]
Localisation in Komagataella pastoris: cytoplasm [Couderc 1980]; peroxisome [Bystryck 1991, Ozimek 2005, Vonck 2016]
Source tissue in Komagataella pastoris: no enzyme expression when cells grow on glycerol, schematic overview of the biosynthetic pathway of the enzyme [Ozimek 2005]; sudden increase in methanol concentrations in cultures performed under methanol-limited or dual methanol and glycerol-limited growth conditions leads to wash-out of the culture because of too high consumption rate of methanol, which leads to excretion of toxic intermediates. High rate of methanol consumption is due to high specific alcohol oxidase activities observed at low residual methanol concentrations [Jungo 2007]
Variants in Komagataella pastoris: analysis of the regulation of native alcohol oxidase expression in Pichia pastoris Mut+ strain expressing a recombinant avidin [Jungo 2006]; the alcohol oxidase is immobilized on nanoporous aluminium oxide membranes by silanization and activation by carbonyldiimidazole to create a flow-through enzyme reactor, method optimization, overview. The immobilized alcohol oxidase shows high productivity in hydrogen peroxide generation from methanol, and retains about 58% of initial activity after 3 weeks of storage and repeated use with pH 6.5 and at room temperature. Construction of a bienzymatic modular reactor with horseradish peroxidase and alcohol oxidase, overview [Kjellander 2013]
Subunits in Komagataella pastoris: octamer (8 * 80000, SDS-PAGE) [Couderc 1980]; octamer [Ozimek 2005]; homooctamer [Goswami 2013, Koch 2016]; homotetramer (4 * 80000, SDS-PAGE) [Kjellander 2013]; homooctamer (8 * 75000, SDS-PAGE) [Zhao 2013]
Molecular weight in Komagataella pastoris: 80000 Da (8 * 80000, SDS-PAGE) [Couderc 1980]; 675000 Da (analytical ultracentrifugation, gel filtration) [Couderc 1980]; 600000 Da (about) [Ozimek 2005]; 80000 Da (4 * 80000, SDS-PAGE) [Kjellander 2013]; 75000 Da (8 * 75000, SDS-PAGE) [Zhao 2013]
pH optimum in Komagataella pastoris: 7.5 [Couderc 1980, Zhao 2013]; 7.3 [Dienys 2003]; 6 [Malinauskas 2005]; 7.4 (assay at) [Jungo 2006]; 6.5 (assay at) [Kjellander 2013]
pH range in Komagataella pastoris: 6.5-8.3 (about half-maximal activity at pH 6.5 and 8.3) [Couderc 1980]
Temperature optimum in Komagataella pastoris: 37 °C [Couderc 1980, Liu 2012]; 30 °C [Dienys 2003]; 25 °C (assay at) [Malinauskas 2005]; 32 °C (assay at) [Jungo 2006]; 22 °C (assay at room temperature) [Kjellander 2013]
Temperature range in Komagataella pastoris: 18-45 °C (half-maximal activity at 18°C and 45°C) [Couderc 1980]
pI in Komagataella pastoris: 4.3 (isoelectric focusing) [Das 2014]; 6.1 (isoelectric focusing) [Zhao 2013]
pH stability in Komagataella pastoris: 7-8 (stable) [Couderc 1980]; 9 (and above, inactivation) [Couderc 1980]; 4.2 (purified recombinant His-tagged enzyme, 25°C, 3 h, inactivation) [Liu 2012]; 5.5-7 (purified recombinant His-tagged enzyme, 25°C, 3 h, 50% activity remaining) [Liu 2012]; 8-10 (purified recombinant His-tagged enzyme, 25°C, 3 h, stable) [Liu 2012]
Thermal stability in Komagataella pastoris: 45 °C (pH 7, 10 mM sodium phosphate, about 50% loss of activity after 3 h, about 60% loss of activity after 6 h, about 80% loss of activity after 23 h. Stabilizing immobilization by ionic adsorption on agarose coated with 600 kDa polyethylenimine. The adsorption of the proteins on the polymeric bed allows the stabilization of the quaternary structure. The effect of the enzyme concentration on thermal enzyme stability disappears in these immobilized preparations. A high stability is obtained without a significant decrease in enzyme activity during immobilization (recovered activity was over 50%)) [Lopez-Gallego 2007]; 42 °C (purified recombinant His-tagged enzyme, pH 8.0, 60 min, stable) [Liu 2012]; 50 °C (purified recombinant His-tagged enzyme, pH 8.0, 50 min, 50% activity remaining) [Liu 2012]; 55 °C (purified recombinant His-tagged enzyme, pH 8.0, 30 min, inactivation) [Liu 2012]; 45 °C (free enzyme loses more than 40% of its initial activity within 2 h at 45°C) [Zhao 2013]
Stability in Komagataella pastoris: stabilizing immobilization by ionic adsorption on agarose coated with 600 kDa polyethylenimine. The adsorption of the proteins on the polymeric bed allows the stabilization of the quaternary structure. The effect of the enzyme concentration on thermal enzyme stability disappears in these immobilized preparations. A high stability is obtained without a significant decrease in enzyme activity during immobilization (recovered activity was over 50%) [Lopez-Gallego 2007]; free enzyme is stable under the processing conditions during immobilization on electrospun fibers and retains more than 90% of its initial activity after 4 h of incubation [Zhao 2013]
Organic solvents in Komagataella pastoris: Ethanol (pH 8.0, activates at 30% v/v for 0.5 h, then inhibits after 8 h) [Liu 2012]; hexanol (pH 8.0, activates at 30% v/v for 0.5 h, then inhibits slightly after 8 h) [Liu 2012]; isoamyl alcohol (pH 8.0, activates at 30% v/v for 0.5 h, then inhibits after 8 h) [Liu 2012]; isobutanol (pH 8.0, only slight effect on enzyme activity at 30% v/v) [Liu 2012]; isopropanol (pH 8.0, activates at 30% v/v for 3 h, then inhibits strongly up after h) [Liu 2012]; Methanol (pH 8.0, activates at 30% v/v for 0.5 h, then inhibits after 8 h) [Liu 2012]; effects of various solvents on the stability and activity of recmbinant AOX, overview [Liu 2012]; n-Butanol (pH 8.0, activates at 30% v/v for 0.5 h, then inhibits after 8 h) [Liu 2012]
Crystal structure in Komagataella pastoris: sitting drop vapor diffusion method, using 100 mM HEPES, pH 7.5, 200 mM CaCl2 and 33.3% (w/v) PEG 400 [Koch 2016]
Cloning in Komagataella pastoris: gene AOX1, strong and tightly regulated promoter inducible by methanol [Zhang 2009]; functional recombinant expression of C-terminally His6-tagged enzyme in Pichia pastoris strain GS115 from the plasmid pPIC9K-AOX intracellularly and extracellularly, batch culture. Expression in Escherichia coli strain DH5alpha in batch culture. Method comparison and optimization, overview [Liu 2012]
Purification in Komagataella pastoris: recombinant C-terminally His6-tagged enzyme from Pichia pastoris strain GS115 by nickel affinity chromatography and gel filtration. The recombinant enzyme shows high thermal stability and resistance to H2O2 inhibition [Liu 2012]; Q-Sepharose column chromatography and Superose 6 gel filtration [Vonck 2016]
Application in Komagataella pastoris: analysis (a dual biosensor analysis system based on alcohol oxidase and alcohol dehydrogenase for the simultaneous analysis of methanolethanol mixtures is developed. The alcohol dehydrogenase biosensor quantifies only the ethanol in the range 0.3-8 mmol/l without interference from methanol in concentrations as high as 100 mmol/l. The alcohol oxidase biosensor is able to respond to both analytes in the range 3-70 mmol/l for methanol and 15110 mmol/l for ethanol. The concentration of ethanol and methanol from the sample is determined by processing analytical signals obtained from both biosensors) [Bucur 2008]; synthesis enantioselective oxidation of thioanisole with a bienzymatic couple alcohol oxidase/peroxidase [Pezzotti 2007]; analysis (AOD gene and isozyme structure may be used as a basis for reclassification of the methylotrophic yeasts) [Ito 2007]; molecular biology (Pichia pastoris is an efficient host for the expression and secretion of heterologous proteins possessing a strong and tightly regulated promoter from the alcohol oxidase I, AOX1, gene. The transformed cells need to be activated by methanol and grow on methanol as carbon source. With the inducible AOX1 promoter an increase of the copy number above two resulted in a decrease of expression. Combined use of GAP and AOX1 promoters in Pichia pastoris, overview) [Zhang 2009]; analysis (the behaviour of commercially available AOx and ADH enzymes is studied in 12 different biosensor designs towards butanol-1 detection in liquid media. Four out of twelve proposed designs demonstrate a good signal reproducibility and linear response (up to 14.6 mM of butanol) under very low applied potentials (from -0.02 to -0.32 V)) [Semenova 2020]
Names used in Komagataella pastoris: AOX [Malinauskas 2005, Jungo 2006, Jungo 2007, Goswami 2013, Liu 2012, Kjellander 2013, Das 2014, Chinnadayyala 2015, Zhao 2013, Vonck 2016]; AOX1 [Ito 2007, Koch 2016]; AOX2 [Ito 2007]; alcohol oxidase I [Zhang 2009]; AOXI [Zhang 2009]; alcohol: O2 oxidoreductase [Goswami 2013]; SCAO [Goswami 2013, Pickl 2015]; short chain alcohol oxidase [Goswami 2013]; short-chain alcohol oxidase [Pickl 2015]; alcohol:O2 oxidoreductase [Das 2014]; FAD-dependent alcohol oxidase [Koch 2016]; methanol oxidase [Koch 2016]

Protein in Ogataea angusta: studied in [Couderc 1980, Van der Klei 1990, Bystryck 1991, Mincey 1980, Badea 1996, Gunkel 2004, Hristozova 2002, Shleev 2006, Ozimek 2006, Shumakovich 2007, Dmytruk 2007, van der Heide 2007, Barsan 2008, Wu 2007, Kim 2011]; i.e. Pichia angusta, gene MOX [Ozimek 2005]; MOX (P04841) [Ito 2007]; ATCC 26012 [Chung 2009]
Reaction and mechanism in Ogataea angusta: a primary alcohol + O2 = an aldehyde + H2O2 (ping-pong mechanism operates via a two-electron transfer from substrate to oxygen) [Van der Klei 1990]
Natural substrates and products in Ogataea angusta: methanol + O2 -> formaldehyde + H2O2 (key enzyme of methanol metabolism) [Couderc 1980]; methanol + O2 -> formaldehyde + H2O2 [Van der Klei 1990, Shleev 2006]; ethanol + O2 -> acetaldehyde + H2O2 [Shleev 2006, Chung 2009]; formaldehyde + O2 -> formic acid + H2O2 [Shleev 2006]; methanol + O2 -> formaldehyde + H2O2 (enzyme expression is tightly regulated, three regulatory sequences are involved) [Ozimek 2005]; the enzyme is the key enzyme of methanol metabolism in methylotrophic yeast species, overview [Ozimek 2005]; AOD isozymes and second AOD genes distribute widely in several methylotrophic yeasts in the natural environment, and second AOD genes may have evolved as methylotrophic genes that can adapt to the environmental conditions of higher methanol concentrations [Ito 2007]
Substrates and products in Ogataea angusta: ethanol + O2 -> acetaldehyde + H2O2 [Couderc 1980]; methanol + O2 -> formaldehyde + H2O2 [Couderc 1980, Bystryck 1991, Mincey 1980, Badea 1996, Ozimek 2005, Chung 2009]; n-butanol + O2 -> n-butanal + H2O2 [Couderc 1980]; n-propanol + O2 -> n-propanal + H2O2 [Couderc 1980]; 2-propen-1-ol + O2 -> 2-propen-1-al + H2O2 (product: in vivo leads to cell intoxination) [Van der Klei 1990]; formaldehyde + O2 -> formate + H2O2 [Bystryck 1991]; allylalcohol + O2 -> acrolein + H2O2 [Badea 1996]; benzyl alcohol + O2 -> benzaldehyde + H2O2 (81.3% of the activity with methanol) [Badea 1996]; ethanol + O2 -> acetaldehyde + H2O2 (97.2% of the activity with methanol) [Badea 1996]; ethylene glycol + O2 -> ? (9.2% of the activity with methanol) [Badea 1996]; isoamyl alcohol + O2 -> ? + H2O2 (2% of the activity with methanol) [Badea 1996]; isobutanol + O2 -> isobutyraldehyde + H2O2 (no activity) [Badea 1996]; isopropanol + O2 -> 2-propanone + H2O2 (6.9% of the activity with methanol) [Badea 1996]; no activity with lactic acid, glycerol, and tert-butanol [Badea 1996]; n-butanol + O2 -> n-butanal + H2O2 (57.2% of the activity with methanol) [Badea 1996]; n-propanol + O2 -> n-propanal + H2O2 (72.2% of the activity with methanol) [Badea 1996]; formaldehyde + O2 -> formic acid + H2O2 (low activity) [Shleev 2006]; formaldehyde + methylene blue -> formic acid + ? [Shumakovich 2007]; formaldehyde + O2 -> formic acid + H2O2 [Shumakovich 2007]; formaldehyde + p-benzoquinone -> formic acid + p-benzoquinol (p-benzoquinone, having the highest redox potential, proves to be the most efficient artificial electron acceptor) [Shumakovich 2007]; formaldehyde + toluidine blue -> formic acid + ? [Shumakovich 2007]; crotyl alcohol + O2 -> (2E)-but-2-enal + H2O2 [Chung 2009]; no or poor activity with 1-butanol, 2-butanol, 3-butanol, isoamyl alcohol, 2-propanol, and 2,2,2-trichloroethanol [Chung 2009]; n-propanol + O2 -> propanaldehyde + H2O2 [Chung 2009]
Cofactors in Ogataea angusta: FAD (1 mol FAD per mol of subunit) [Couderc 1980, Van der Klei 1990]; FAD (noncovalently bound) [Van der Klei 1990]; FAD [Bystryck 1991, Gunkel 2004, Shleev 2006]; FAD (5 oxygen-stable red flavin semiquinones (ESR-spectroscopy) plus 2 oxidized flavins per octamer, the reconstituted enzyme which lacks the flavin semiquinones is still half as active as the native enzyme) [Mincey 1980]; FAD (one prosthetic group per subunit, a flavoprotein, binding structure, fine tuning of the enzyme activity may be regulated via modifications of the cofactor FAD, one of these mechanisms involves the autoconversion of the naturally occurring FAD moiety to the modified form, i.e. mFAD or a-FAD) [Ozimek 2005]; FAD (noncovalently bound to the adenine moiety to the N-terminal domain of the subunit in the active site of the enzyme) [Kim 2011]; the enzyme does not require exogenous cofactors [Kim 2011]
Inhibitors (-) in Ogataea angusta: H2O2 [Couderc 1980]; 1,4-butynediol (irreversible) [Van der Klei 1990]; 4-Hydroxy-2-butynal [Van der Klei 1990]; Cyclopropanol [Van der Klei 1990, Mincey 1980]; Cyclopropanone (suicide substrate) [Van der Klei 1990]; formaldehyde [Van der Klei 1990, Bystryck 1991]; H2O2 (5-10 mM) [Van der Klei 1990]; KBr (3.5 M at 30°C for 1-2 h: partial inactivation, KBr + urea: complete inactivation) [Van der Klei 1990]; KCN [Van der Klei 1990]; NaN3 [Van der Klei 1990]; PCMB [Van der Klei 1990]; propargyl alcohol (irreversible) [Van der Klei 1990]; Propynal [Van der Klei 1990]; Urea (6 M, at 30°C for 1-2 h: partial inactivation, urea + KBr: complete inactivation) [Van der Klei 1990]; hydroxylamine [Bystryck 1991]; methanol (substrate inhibition) [Badea 1996]; NaN3 (competitive, reversible) [Shleev 2006]
Ki in Ogataea angusta: 6500 mM for methanol [Badea 1996]
KM in Ogataea angusta: 2.6 mM for formaldehyde [Van der Klei 1990]; 2.15 mM for methanol [Badea 1996]; 16.2 mM for ethanol [Badea 1996]; 26.6 mM for benzyl alcohol [Badea 1996]; 33.3 mM for allyl alcohol [Badea 1996]; 66 mM for n-Propanol [Badea 1996]; 166 mM for n-butanol [Badea 1996]; 0.4 mM for methanol (pH 7.5, 30°C) [Shleev 2006]; 6.6 mM for ethanol (pH 7.5, 30°C) [Shleev 2006]; 10.5 mM for formaldehyde (pH 7.5, 30°C) [Shleev 2006]; 0.05 mM for p-benzoquinone [Shumakovich 2007]; 0.34 mM for O2 [Shumakovich 2007]; 2.6 mM for formaldehyde (cosubstrate: p-benzoquinone) [Shumakovich 2007]; 9.5 mM for formaldehyde (cosubstrate: O2) [Shumakovich 2007]; 6.66 mM for ethanol (free enzyme) [Chung 2009]; 14.45 mM for ethanol (immobilized enzyme) [Chung 2009]
kcat in Ogataea angusta: 32 s-1 for formaldehyde (pH 7.5, 30°C) [Shleev 2006]; 58 s-1 for ethanol (pH 7.5, 30°C) [Shleev 2006]; 60 s-1 for methanol (pH 7.5, 30°C) [Shleev 2006]
Specific activity in Ogataea angusta: 23.2 µmol/min/mg [Van der Klei 1990]; 23 µmol/min/mg (purified enzyme) [Shleev 2006]; 0.21 µmol/min/mg (free native enzyme, substrate n-propanol) [Chung 2009]; 0.33 µmol/min/mg (immobilized native enzyme, substrate n-propanol) [Chung 2009]; 0.48 µmol/min/mg (immobilized native enzyme, substrate crotyl alcohol) [Chung 2009]; 0.68 µmol/min/mg (free native enzyme, substrate crotyl alcohol) [Chung 2009]; 6.68 µmol/min/mg (immobilized native enzyme, substrate methanol) [Chung 2009]; 8.18 µmol/min/mg (immobilized native enzyme, substrate ethanol) [Chung 2009]; 9.48 µmol/min/mg (free native enzyme, substrate methanol) [Chung 2009]; 10.23 µmol/min/mg (free native enzyme, substrate ethanol) [Chung 2009]
Expression in Ogataea angusta: up-regulated (methanol induces at 0.5%) [Chung 2009]
Localisation in Ogataea angusta: cytoplasm [Couderc 1980]; peroxisome [Van der Klei 1990, Bystryck 1991, van der Heide 2007]; peroxisome (peroxisome targeting requires the peroxisomal targeting signal 1, PTS1) [Ozimek 2006]; peroxisome (is impaired in peroxisome biogenesis at 43°C but not at 37°C, the enzyme shows unusual oligomerisation in peroxisomes instead of in the cytosol, overiew) [Ozimek 2005]
Source tissue in Ogataea angusta: schematic overview of the biosynthetic pathway of the enzyme [Ozimek 2005]
Variants in Ogataea angusta: G15A (mutastion in putative FAD-binding domain, prevents enzyme import into peroxisome and assembly) [Gunkel 2004]; deletion of 1,4,10, or 16 C-terminal amino acids, normal import into peroxisome and assembly to octamer. Deletion of C-terminal 22 amino acids, growth of cells ceases at an OD corresponding to midexponential growth stage, more than 90% reduction of enzymic activity, enzyme is localized both to peroxisome and cytosol [Gunkel 2004]; isoation of mutant strain by UV treatment, with constitutive alcohol oxidase and peroxisome biosynthesis, mutant enzyme activity is about 2fold that of wild type [Hristozova 2002]; in mutants defective in matrix protein import, cytosolic enzyme crystalloids are formed, mutants that contain enzymatically active enzyme in the cytosol are impaired in growth on methanol as a sole source of carbon and energy [Ozimek 2005]; enzyme immobilization on DEAE-cellulose particles for alcohol biosensor applications, substrate specificity and the optimum pH of the immobilized enzyme are similar to those of the free enzyme, while Km and temperature optimum differ, overview [Chung 2009]
Subunits in Ogataea angusta: octamer [Couderc 1980]; octamer (calculated from amino acid sequence derived from nucleotide sequence of a structural gene) [Van der Klei 1990]; secondary structure analysis, overview [Shleev 2006]; octamer (8 * 80000, SDS-PAGE) [Shleev 2006]; octamer (structure analysis and overview) [Ozimek 2005]; the secondary structure of alcohol oxidase is not influenced by ethanol or sodium azide, but ethanol significantly modified the circular dichroism spectrum associated with the tertiary structure of alcohol oxidase [Kim 2011]
Molecular weight in Ogataea angusta: 600000 Da (gel filtration) [Van der Klei 1990]; 80000 Da (8 * 80000, SDS-PAGE) [Shleev 2006]; 620000 Da (gel filtration) [Shleev 2006]; 600000 Da (about) [Ozimek 2005]; 600000 Da [Kim 2011]
pH optimum in Ogataea angusta: 8.5 [Couderc 1980]; 5.5-8.5 [Van der Klei 1990]; 7.5 (assay at) [Shleev 2006, Chung 2009, Kim 2011]
pH range in Ogataea angusta: 6.7-9.8 (about half-maximal activity at pH 6.7 and 9.8) [Couderc 1980]; 4-10 (the free and immobilized enzyme show less than 45% of their maximum activities below pH 4.0 and approximately 85% at pH 10.0) [Chung 2009]
Temperature optimum in Ogataea angusta: 30 °C (assay at) [Shleev 2006]; 50 °C (free enzyme) [Chung 2009]; 65 °C (immobilized enzyme) [Chung 2009]; 25 °C (assay at) [Kim 2011]
Temperature range in Ogataea angusta: 30-80 °C (activity range of the immobilized enzyme, 25% of maximal activity at 80°C) [Chung 2009]
pI in Ogataea angusta: 6.1 (isoelectric focusing) [Shleev 2006]
pH stability in Ogataea angusta: 8-10 (stable) [Couderc 1980]; 5.5-8.5 (stable) [Van der Klei 1990]
Thermal stability in Ogataea angusta: 20 °C (24 h stable) [Van der Klei 1990]; 45 °C (1 h, stable) [Van der Klei 1990]; 40-80 °C (the immobilized enzyme is fairly stable at temperature up to 60°C. Above 70°C, its activity declines rapidly as the temperature increased, but the immobilized enzyme is not completely inactivated even at 80°C) [Chung 2009]
Stability in Ogataea angusta: 30°C, partially inactivated by 6 M urea or 3.5 M KBr after 1-2 h, complete inactivation in a mixture of theses agents [Van der Klei 1990]; rapidly inactivated by freezing and thawing [Van der Klei 1990]; ethanol stabilizes the protein structure and increased the melting temperature [Kim 2011]
Storage in Ogataea angusta: 4°C, stable for at least 6 months [Van der Klei 1990]; 25°C, purified free enzyme, 10 weeks, 20% remaining actiivty [Chung 2009]; 25°C, purified immobilized enzyme, 10 weeks, 60% remaining actiivty [Chung 2009]; 4°C, purified free enzyme, 10 weeks, 70% remaining actiivty [Chung 2009]; 4°C, purified immobilized enzyme, 10 weeks, 90% remaining actiivty [Chung 2009]; the immobilized enzyme shows a high stability against long storage [Chung 2009]
Organic solvents in Ogataea angusta: Ethanol (ethanol stabilizes the protein structure and increased the melting temperature) [Kim 2011]

References:
[Couderc 1980] Couderc, R.; Baratti, J. Oxidation of methanol by the yeast, Pichia pastoris. Purification and properties of the alcohol oxidase (1980), Agric. Biol. Chem., 44, 2279-2289.
[Van der Klei 1990] Van der Klei, I.J.; Bystryck, L.V.; Harder, W. Alcohol oxidase from Hansenula polymorpha CBS 4732 (1990), Methods Enzymol., 188, 420-427.
[Bystryck 1991] Bystryck, L.V.; Dijkhuizen, L.; Harder, W. Modification of flavin adenine dinucleotide in alcohol oxidase of the yeast Hansenula polymorpha (1991), J. Gen. Microbiol., 137, 2381-2386.
[Mincey 1980] Mincey, T.; Tayrtien, G.; Mildvan, A.S.; Abeles, R.H. Presence of a flavin semiquinone in methanol oxidase (1980), Proc. Natl. Acad. Sci. USA, 77, 7099-7101.
[Badea 1996] Badea, M.; Arsene, M.L. Catalytic properties of alcohol oxidase to oxidize aliphatic and aromatic alcohols (1996), Prog. Catal., 5, 45-50.
[Dienys 2003] Dienys, G.; Jarmalavicius, S.; Budriene, S.; Citavicius, D.; Sereikaite, J. Alcohol oxidase from the yeast Pichia pastoris - a potential catalyst for organic synthesis (2003), J. Mol. Catal. B, 21, 47-49.
[Gunkel 2004] Gunkel, K.; van Dijk, R.; Veenhuis, M.; van der Klei, I.J. Routing of Hansenula polymorpha alcohol oxidase: an alternative peroxisomal protein-sorting machinery (2004), Mol. Biol. Cell, 15, 1347-1355.
[Hristozova 2002] Hristozova, T.; Michailova, L.; Tuneva, D.; Gotcheva, V.; Angelov, A.; Roshkova, Z. Mutant Hansenula polymorpha strain with constitutive alcohol oxidase and peroxisome biosynthesis (2002), Z. Naturforsch. C, 57, 858-862.
[Shleev 2006] Shleev, S.V.; Shumakovich, G.P.; Nikitina, O.V.; Morozova, O.V.; Pavlishko, H.M.; Gayda, G.Z.; Gonchar, M.V. Purification and characterization of alcohol oxidase from a genetically constructed over-producing strain of the methylotrophic yeast Hansenula polymorpha (2006), Biochemistry (Moscow), 71, 245-250.
[Malinauskas 2005] Malinauskas, T.; Malinauskas, A. Prussian blue-based amperometric sensor as a tool for the study of Pichia pastoris alcohol oxidase-catalyzed reactions (2005), Bull. Electrochem., 21, 289-295.
[Jungo 2006] Jungo, C.; Rerat, C.; Marison, I.W.; von Stockar, U. Quantitative characterization of the regulation of the synthesis of alcohol oxidase and of the expression of recombinant avidin in a Pichia pastoris Mut+ strain (2006), Enzyme Microb. Technol., 39, 936-944.
[Ozimek 2006] Ozimek, P.; Koetter, P.; Veenhuis, M.; van der Klei, I.J. Hansenula polymorpha and Saccharomyces cerevisiae Pex5ps recognize different, independent peroxisomal targeting signals in alcohol oxidase (2006), FEBS Lett., 580, 46-50.
[Ozimek 2005] Ozimek, P.; Veenhuis, M.; van der Klei, I.J. Alcohol oxidase: a complex peroxisomal, oligomeric flavoprotein (2005), FEMS Yeast Res., 5, 975-983.
[Shumakovich 2007] Shumakovich, G.P.; Shleev, S.V.; Morozova, O.V.; Gonchar, M.V.; Yaropolov, A.I. Oxygen can be replaced by artificial electron acceptors in reactions catalyzed by alcohol oxidase (2007), Appl. Biochem. Microbiol., 43, 15-20.
[Dmytruk 2007] Dmytruk, K.V.; Smutok, O.V.; Ryabova, O.B.; Gayda, G.Z.; Sibirny, V.A.; Schuhmann, W.; Gonchar, M.V.; Sibirny, A.A. Isolation and characterization of mutated alcohol oxidases from the yeast Hansenula polymorpha with decreased affinity toward substrates and their use as selective elements of an amperometric biosensor (2007), BMC Biotechnol., 7, 33.
[Lopez-Gallego 2007] Lopez-Gallego, F.; Betancor, L.; Hidalgo, A.; Dellamora-Ortiz, G.; Mateo, C.; Fernandez-Lafuente, R.; Guisan, J.M. Stabilization of different alcohol oxidases via immobilization and post immobilization techniques (2007), Enzyme Microb. Technol., 40, 278-284.
[Bucur 2008] Bucur, B.; Radu, G.L.; Toader, C.N. Analysis of methanol-ethanol mixtures from falsified beverages using a dual biosensors amperometric system based on alcohol dehydrogenase and alcohol oxidase (2008), Eur. Food Res. Technol., 226, 1335-1342.
[van der Heide 2007] van der Heide, M.; Leao, A.N.; Van der Klei, I.J.; Veenhuis, M. Redirection of peroxisomal alcohol oxidase of Hansenula polymorpha to the secretory pathway (2007), FEMS Yeast Res., 7, 1093-1102.
[Jungo 2007] Jungo, C.; Marison, I.; von Stockar, U. Regulation of alcohol oxidase of a recombinant Pichia pastoris Mut+ strain in transient continuous cultures (2007), J. Biotechnol., 130, 236-246.
[Barsan 2008] Barsan, M.M.; Brett, C.M. An alcohol oxidase biosensor using PNR redox mediator at carbon film electrodes (2008), Talanta, 74, 1505-1510.
[Wu 2007] Wu, L.; McIntosh, M.; Zhang, X.; Ju, H. Amperometric sensor for ethanol based on one-step electropolymerization of thionine-carbon nanofiber nanocomposite containing alcohol oxidase (2007), Talanta, 74, 387-392.
[Pezzotti 2007] Pezzotti, F.; Therisod, M. Enantioselective oxidation of thioanisole with an alcohol oxidase/peroxidase bienzymatic system (2007), Tetrahedron Asymmetry, 18, 701-704.
[Ito 2007] Ito, T.; Fujimura, S.; Uchino, M.; Tanaka, N.; Matsufuji, Y.; Miyaji, T.; Takano, K.; Nakagawa, T.; Tomizuka, N. Distribution, diversity and regulation of alcohol oxidase isozymes, and phylogenetic relationships of methylotrophic yeasts (2007), Yeast, 24, 523-532.
[Chung 2009] Chung, H.; Cho, H.; Kong, K. Immobilization of Hansenula polymorpha alcohol oxidase for alcohol biosensor applications (2009), Bull. Korean Chem. Soc., 30, 57-60.
[Zhang 2009] Zhang, A.L.; Luo, J.X.; Zhang, T.Y.; Pan, Y.W.; Tan, Y.H.; Fu, C.Y.; Tu, F.Z. Recent advances on the GAP promoter derived expression system of Pichia pastoris (2009), Mol. Biol. Rep., 36, 1611-1619.
[Goswami 2013] Goswami, P.; Chinnadayyala, S.S.; Chakraborty, M.; Kumar, A.K.; Kakoti, A. An overview on alcohol oxidases and their potential applications (2013), Appl. Microbiol. Biotechnol., 97, 4259-4275.
[Kim 2011] Kim, Y.; Rykov, V.; Ashin, V.; Molochkov, N.; Skarga, Y. Thermodynamic behavior and conformational changes of alcohol oxidase from yeast Hansenula polymorpha (2011), Biophysics, 56, 1021-1025.
[Liu 2012] Liu, Y.; Pan, J.; Wei, P.; Zhu, J.; Huang, L.; Cai, J.; Xu, Z. Efficient expression and purification of recombinant alcohol oxidase in Pichia pastoris (2012), Biotechnol. Bioprocess Eng., 17, 693-702.
[Kjellander 2013] Kjellander, M.; Goetz, K.; Liljeruhm, J.; Boman, M.; Johansson, G. Steady-state generation of hydrogen peroxide: kinetics and stability of alcohol oxidase immobilized on nanoporous alumina (2013), Biotechnol. Lett., 35, 585-590.
[Pickl 2015] Pickl, M.; Fuchs, M.; Glueck, S.M.; Faber, K. The substrate tolerance of alcohol oxidases (2015), Appl. Microbiol. Biotechnol., 99, 6617-6642.
[Das 2014] Das, M.; Barbora, L.; Das, P.; Goswami, P. Biofuel cell for generating power from methanol substrate using alcohol oxidase bioanode and air-breathed laccase biocathode (2014), Biosens. Bioelectron., 59, 184-191.
[Chinnadayyala 2015] Chinnadayyala, S.R.; Santhosh, M.; Singh, N.K.; Goswami, P. Alcohol oxidase protein mediated in-situ synthesized and stabilized gold nanoparticles for developing amperometric alcohol biosensor (2015), Biosens. Bioelectron., 69, 155-161.
[Zhao 2013] Zhao, L.; Liu, Q.; Yan, S.; Chen, Z.; Chen, J.; Li, X. Multimeric immobilization of alcohol oxidase on electrospun fibers for valid tests of alcoholic saliva (2013), J. Biotechnol., 168, 46-54.
[Koch 2016] Koch, C.; Neumann, P.; Valerius, O.; Feussner, I.; Ficner, R. Crystal structure of alcohol oxidase from Pichia pastoris (2016), PLoS ONE, 11, e0149846.
[Vonck 2016] Vonck, J.; Parcej, D.N.; Mills, D.J. Structure of alcohol oxidase from Pichia pastoris by cryo-electron microscopy (2016), PLoS ONE, 11, e0159476.
[Semenova 2020] Semenova, D.; Pinto, T.; Koch, M.; Gernaey, K.V.; Junicke, H. Electrochemical tuning of alcohol oxidase and dehydrogenase catalysis via biosensing towards butanol-1 detection in fermentation media (2020), Biosens. Bioelectron., 170, 112702 .